bisindolylmaleimide II
Homo sapiens, Comparative Toxicogenomics Database, MeSH C116174

Interactions in context:
- bisindolylmaleimide II inhibits the reaction [Oxygen deficiency results in increased expression of HSF1 mRNA] (PMID 11424089)
- bisindolylmaleimide II inhibits the reaction [Oxygen deficiency results in increased activity of and results in increased localization of PRKCD protein] (PMID 11424089)
